Receptor: Tnfsf10
Organism: Mus musculus
Protein name: Tumor necrosis factor ligand superfamily member 10

Ligands in cell-cell communication lists:
Tnfrsf10b (Tumor necrosis factor receptor superfamily member 10B): listed by Baccin 2020, OmniPath ligrecextra; most lists have ligand and receptor the other way round; membrane ligand; curators' verdict: not expressed; PMID 11094155, 15688023, 10542098, 22266862, 16189514, 21459798, 21822306, 12628743, 20097879, 9311998, 9082980, 20103630, 10549288, 22585859, 9325248, 19427028, 10894160, 16227629, 23678861, 26457518, 10893238, 10894161, 25043603, 15766588, 21525171, 15110168, 9242610
Tnfrsf11b (Tumor necrosis factor receptor superfamily member 11B): listed by Baccin 2020, OmniPath ligrecextra; most lists have ligand and receptor the other way round; membrane ligand; curators' verdict: not expressed; PMID 9520411, 12221720